Data on one enzyme class from the literature (BRENDA) (part 6 of 10)

Ki (continued):
- 0.16 mM for 6-chloro-5-(2-cyclohexylethyl)-3-methyl-2H-pyran-2-one (CRL1, pH 7.4, 25°C); Limtongozyma cylindracea [Stoddard Hatch 2002]
- 0.225 mM for 6-chloro-3-(2-cyclopentylethyl)-5-methyl-2H-pyran-2-one (CRL1, pH 7.4, 25°C); Limtongozyma cylindracea [Stoddard Hatch 2002]
- 0.24 mM for 6-chloro-3-(2-cyclopentylethyl)-2H-pyran-2-one (CRL1, pH 7.4, 25°C); Limtongozyma cylindracea [Stoddard Hatch 2002]
- 0.25 mM for 7-benzamido-4-chloro-3-methoxyisocoumarin (Ki above 0.25 mM); Sus scrofa [Heynekamp 2008]
- 0.9 mM for 6-chloro-3-(2-cyclopentylethyl)-5-methyl-2H-pyran-2-one (above, CRL1, pH 7.4, 25°C); Limtongozyma cylindracea [Stoddard Hatch 2002]
- 0.96 mM for 6-chloro-3-cyclopentyl-2H-pyran-2-one (CRL1, pH 7.4, 25°C); Limtongozyma cylindracea [Stoddard Hatch 2002]
- 1 mM for dodecylboronic acid; Homo sapiens [Sando 1985]
- 10 mM for phenylboronic acid; Homo sapiens [Sando 1985]

IC50:
- 0.00000072 mM for 5-hydroxy-4-oxo-2-phenyl-4H-1-benzopyran-7-yl phosphoric acid diethyl ester (at pH 7.0 and 25°C); Sus scrofa [Wei 2014]
- 0.00000073 mM for 3-(2,3-dichlorophenyl)-1H-benzo[f]chromen-1-one (pH and temperature not specified in the publication); Homo sapiens [Singh 2018]
- 0.00000078 mM for 2-(3,5-difluorophenyl)-4H-naphtho[1,2-b]pyran-4-one (at pH 7.0 and 25°C); Homo sapiens [Singh 2017]
- 0.00000083 mM for 3-(3-chlorophenyl)-1H-benzo[f]chromen-1-one (pH and temperature not specified in the publication); Homo sapiens [Singh 2018]
- 0.00000099 mM for 3-(3,5-difluorophenyl)-1H-benzo[f]chromen-1-one (pH and temperature not specified in the publication); Homo sapiens [Singh 2018]
- 0.00000108 mM for 3-(2,5-difluorophenyl)-1H-benzo[f]chromen-1-one (pH and temperature not specified in the publication); Homo sapiens [Singh 2018]
- 0.00000115 mM for 3-(3,4-difluorophenyl)-1H-benzo[f]chromen-1-one (pH and temperature not specified in the publication); Homo sapiens [Singh 2018]
- 0.00000119 mM for 3-(2,6-difluorophenyl)-1H-benzo[f]chromen-1-one (pH and temperature not specified in the publication); Homo sapiens [Singh 2018]
- 0.00000143 mM for 2-(2,4-difluorophenyl)-4H-naphtho[1,2-b]pyran-4-one (at pH 7.0 and 25°C); Homo sapiens [Singh 2017]
- 0.00000146 mM for 3-(2,4-difluorophenyl)-1H-benzo[f]chromen-1-one (pH and temperature not specified in the publication); Homo sapiens [Singh 2018]
- 0.00000185 mM for 3-[[4-(diethoxyphosphinyl)oxy]phenyl]-5-hydroxy-4-oxo-4H-1-benzopyran-7-yl phosphoric acid diethyl ester (at pH 7.0 and 25°C); Sus scrofa [Wei 2014]
- 0.00000199 mM for 2-(2,6-difluorophenyl)-4H-naphtho[1,2-b]pyran-4-one (at pH 7.0 and 25°C); Homo sapiens [Singh 2017]
- 0.00000244 mM for diethyl 4-oxo-2-phenyl-4H-chromen-7-yl phosphate (at pH 7.0 and 25°C); Sus scrofa [Wei 2014]
- 0.00000259 mM for 3-(2-fluorophenyl)-1H-benzo[f]chromen-1-one (pH and temperature not specified in the publication); Homo sapiens [Singh 2018]
- 0.000003 mM for paraoxon (pH and temperature not specified in the publication); Mus musculus [Sakai 2014]
- 0.00000322 mM for 2-(2-fluorophenyl)-4H-naphtho[1,2-b]pyran-4-one (at pH 7.0 and 25°C); Homo sapiens [Singh 2017]
- 0.00000376 mM for tetraethyl 4-oxo-2-phenyl-4H-chromene-5,7-diyl bis(phosphate) (at pH 7.0 and 25°C); Sus scrofa [Wei 2014]
- 0.00000389 mM for 2-[3,4-bis[(diethoxyphosphoryl)oxy]phenyl]-4-oxo-4H-chromene-5,7-diyl tetraethyl bis(phosphate) (at pH 7.0 and 25°C); Sus scrofa [Wei 2014]
- 0.0000039 mM for 3-(3-fluorophenyl)-1H-benzo[f]chromen-1-one (pH and temperature not specified in the publication); Homo sapiens [Singh 2018]
- 0.00000418 mM for 2-[[4-(diethoxyphosphinyl)oxy]phenyl]-5-hydroxy-4-oxo-4H-1-benzopyran-7-yl phosphoric acid diethyl ester (at pH 7.0 and 25°C); Sus scrofa [Wei 2014]
- 0.0000045 mM for 3-(4-fluorophenyl)-1H-benzo[f]chromen-1-one (pH and temperature not specified in the publication); Homo sapiens [Singh 2018]
- 0.00000462 mM for 3-[[4-(diethoxyphosphinyl)oxy]phenyl]-4-oxo-4H-1-benzopyran-5,7-diyl phosphoric acid tetraethyl ester (at pH 7.0 and 25°C); Sus scrofa [Wei 2014]
- 0.00000469 mM for 3-(2-bromophenyl)-1H-benzo[f]chromen-1-one (pH and temperature not specified in the publication); Homo sapiens [Singh 2018]
- 0.00000524 mM for 2-(3-fluorophenyl)-4H-naphtho[1,2-b]pyran-4-one (at pH 7.0 and 25°C); Homo sapiens [Singh 2017]
- 0.00000601 mM for 3-(3-bromophenyl)-1H-benzo[f]chromen-1-one (pH and temperature not specified in the publication); Homo sapiens [Singh 2018]
- 0.00000681 mM for 2-(2,5-difluorophenyl)-4H-naphtho[1,2-b]pyran-4-one (at pH 7.0 and 25°C); Homo sapiens [Singh 2017]
- 0.00000699 mM for 2-(3-chlorophenyl)-4H-naphtho[1,2-b]pyran-4-one (at pH 7.0 and 25°C); Homo sapiens [Singh 2017]
- 0.00000815 mM for 3-(4-bromophenyl)-1H-benzo[f]chromen-1-one (pH and temperature not specified in the publication); Homo sapiens [Singh 2018]
- 0.00000955 mM for 3-(2-iodophenyl)-1H-benzo[f]chromen-1-one (pH and temperature not specified in the publication); Homo sapiens [Singh 2018]
- 0.0000098 mM for 3-(3,5-dinitrophenyl)-1H-benzo[f]chromen-1-one (pH and temperature not specified in the publication); Homo sapiens [Singh 2018]
- 0.00001085 mM for 2-(2,3-dichlorophenyl)-4H-naphtho[1,2-b]pyran-4-one (at pH 7.0 and 25°C); Homo sapiens [Singh 2017]
- 0.00001101 mM for 2-(2-bromophenyl)-4H-naphtho[1,2-b]pyran-4-one (at pH 7.0 and 25°C); Homo sapiens [Singh 2017]
- 0.00001311 mM for 3-(4-iodophenyl)-1H-benzo[f]chromen-1-one (pH and temperature not specified in the publication); Homo sapiens [Singh 2018]
- 0.00001408 mM for 2-(3,4-difluorophenyl)-4H-naphtho[1,2-b]pyran-4-one (at pH 7.0 and 25°C); Homo sapiens [Singh 2017]
- 0.00001612 mM for 2-(2-iodophenyl)-4H-naphtho[1,2-b]pyran-4-one (at pH 7.0 and 25°C); Homo sapiens [Singh 2017]
- 0.00001644 mM for 3-(3-nitrophenyl)-1H-benzo[f]chromen-1-one (pH and temperature not specified in the publication); Homo sapiens [Singh 2018]
- 0.00001801 mM for 3-(4-nitrophenyl)-1H-benzo[f]chromen-1-one (pH and temperature not specified in the publication); Homo sapiens [Singh 2018]
- 0.00002005 mM for 3-(3-(chloromethyl)phenyl)-1H-benzo[f]chromen-1-one (pH and temperature not specified in the publication); Homo sapiens [Singh 2018]
- 0.0000201 mM for 2-(4-fluorophenyl)-4H-naphtho[1,2-b]pyran-4-one (at pH 7.0 and 25°C); Homo sapiens [Singh 2017]
- 0.00002223 mM for 3-(4-(chloromethyl)phenyl)-1H-benzo[f]chromen-1-one (pH and temperature not specified in the publication); Homo sapiens [Singh 2018]
- 0.00002311 mM for 3-(2-fluoro-4-(trifluoromethyl)phenyl)-1H-benzo[f]chromen-1-one (pH and temperature not specified in the publication); Homo sapiens [Singh 2018]
- 0.00002514 mM for 2-(3-nitrophenyl)-4H-naphtho[1,2-b]pyran-4-one (at pH 7.0 and 25°C); Homo sapiens [Singh 2017]
- 0.0000257 mM for 3-[[4-(diethoxyphosphinyl)oxy]phenyl]-4-oxo-4H-1-benzopyran-7-yl phosphoric acid diethyl ester (at pH 7.0 and 25°C); Sus scrofa [Wei 2014]
- 0.00002609 mM for 2-(3-bromophenyl)-4H-naphtho[1,2-b]pyran-4-one (at pH 7.0 and 25°C); Homo sapiens [Singh 2017]
- 0.0000261 mM for 2-[4-[(diethoxyphosphoryl)oxy]phenyl]-4-oxo-4H-chromene-5,7-diyl tetraethyl bis(phosphate) (at pH 7.0 and 25°C); Sus scrofa [Wei 2014]
- 0.00002779 mM for 3-(5-fluoro-2-(trifluoromethyl)phenyl)-1H-benzo[f]chromen-1-one (pH and temperature not specified in the publication); Homo sapiens [Singh 2018]
- 0.00002851 mM for 2-(4-bromophenyl)-4H-naphtho[1,2-b]pyran-4-one (at pH 7.0 and 25°C); Homo sapiens [Singh 2017]
- 0.00002911 mM for 3-(3-fluoro-5-(trifluoromethyl)phenyl)-1H-benzo[f]chromen-1-one (pH and temperature not specified in the publication); Homo sapiens [Singh 2018]
- 0.00002917 mM for 3-(2-fluoro-6-(trifluoromethyl)phenyl)-1H-benzo[f]chromen-1-one (pH and temperature not specified in the publication); Homo sapiens [Singh 2018]
- 0.00003004 mM for 2-(3,5-dinitrophenyl)-4H-naphtho[1,2-b]pyran-4-one (at pH 7.0 and 25°C); Homo sapiens [Singh 2017]
- 0.00003135 mM for 3-(2-(trifluoromethyl)phenyl)-1H-benzo[f]chromen-1-one (pH and temperature not specified in the publication); Homo sapiens [Singh 2018]
- 0.00003415 mM for 2-(4-iodophenyl)-4H-naphtho[1,2-b]pyran-4-one (at pH 7.0 and 25°C); Homo sapiens [Singh 2017]
- 0.0000367 mM for 2-[3,4-bis[(diethoxyphosphinyl)oxy]phenyl]-5-hydroxy-4-oxo-4H-1-benzopyran-3,7-diyl phosphoric acid tetraethyl ester (at pH 7.0 and 25°C); Sus scrofa [Wei 2014]
- 0.00003733 mM for 2-(4-nitrophenyl)-4H-naphtho[1,2-b]pyran-4-one (at pH 7.0 and 25°C); Homo sapiens [Singh 2017]
- 0.00003889 mM for 2-[2-fluoro-6-(trifluoromethyl)phenyl]-4H-naphtho[1,2-b]pyran-4-one (at pH 7.0 and 25°C); Homo sapiens [Singh 2017]
- 0.00003898 mM for 2-[2-fluoro-4-(trifluoromethyl)phenyl]-4H-naphtho[1,2-b]pyran-4-one (at pH 7.0 and 25°C); Homo sapiens [Singh 2017]
- 0.00003908 mM for 2-[4-fluoro-2-(trifluoromethyl)phenyl]-4H-naphtho[1,2-b]pyran-4-one (at pH 7.0 and 25°C); Homo sapiens [Singh 2017]
- 0.00003923 mM for 2-[4-(chloromethyl)phenyl]-4H-naphtho[1,2-b]pyran-4-one (at pH 7.0 and 25°C); Homo sapiens [Singh 2017]
- 0.00004003 mM for 2-[3-(chloromethyl)phenyl]-4H-naphtho[1,2-b]pyran-4-one (at pH 7.0 and 25°C); Homo sapiens [Singh 2017]
- 0.0000404 mM for 2-[3,4-bis[(diethoxyphosphinyl)oxy]phenyl]-4-oxo-4H-1-benzopyran-3,5,7-triyl phosphoric acid hexaethyl ester (at pH 7.0 and 25°C); Sus scrofa [Wei 2014]
- 0.00004128 mM for 2-[5-fluoro-2-(trifluoromethyl)phenyl]-4H-naphtho[1,2-b]pyran-4-one (at pH 7.0 and 25°C); Homo sapiens [Singh 2017]
- 0.00004299 mM for 2-[3-fluoro-5-(trifluoromethyl)phenyl]-4H-naphtho[1,2-b]pyran-4-one (at pH 7.0 and 25°C); Homo sapiens [Singh 2017]
- 0.00004303 mM for 2-[4-fluoro-3-(trifluoromethyl)phenyl]-4H-naphtho[1,2-b]pyran-4-one (at pH 7.0 and 25°C); Homo sapiens [Singh 2017]
- 0.00005106 mM for 3-phenyl-1H-benzo[f]chromen-1-one (pH and temperature not specified in the publication); Homo sapiens [Singh 2018]
- 0.0001 mM for (-)-AS115 (pH and temperature not specified in the publication); Mus musculus [Sakai 2014]
- 0.000206 mM for 2-[3-[(diethoxyphosphinyl)oxy]-4-methoxy-phenyl]-4-oxo-4H-1-benzopyran-5,7-diyl phosphoric acid tetraethyl ester (at pH 7.0 and 25°C); Sus scrofa [Wei 2014]
- 0.00027 mM for dimethyl 5-hydroxy-4-oxo-2-phenyl-4H-chromen-4',7-yl phosphate (at pH 7.0 and 25°C); Sus scrofa [Wei 2014]
- 0.0003 mM for (+)-AS115 (pH and temperature not specified in the publication); Mus musculus [Sakai 2014]
- 0.00039 mM for diethyl 4-oxo-2-phenyl-4H-chromen-6-yl phosphate (at pH 7.0 and 25°C); Sus scrofa [Wei 2014]
- 0.00069 mM for 4-oxo-2-phenyl-4H-1-benzopyran-7-yl phosphoric acid dimethyl ester (at pH 7.0 and 25°C); Sus scrofa [Wei 2014]
- 0.00133 mM for 6-chloro-2-(1H-indol-3-yl)-4-phenylquinoline (at pH 7.0 and 25°C); Sus scrofa [Muscia 2014]
- 0.00134 mM for 4-oxo-2-phenyl-4H-1-benzopyran-5,6,7-triyl phosphoric acid hexaethyl ester (at pH 7.0 and 25°C); Sus scrofa [Wei 2014]
- 0.0019 mM for 4-chloro-3-phenyl-1H-2,1-benzoxaphosphinin-1-ol 1-oxide; Sus scrofa [Li 2010]
- 0.00198 mM for 2-(1H-indol-3-yl)-6-nitro-4-phenylquinoline (at pH 7.0 and 25°C); Sus scrofa [Muscia 2014]
- 0.00198 mM for 2-(3-bromophenyl)-6-nitro-4-phenylquinoline (at pH 7.0 and 25°C); Sus scrofa [Muscia 2014]
- 0.0023 mM for 1-ethoxy-3-phenyl-4-(phenylethynyl)-1H-2,1-benzoxaphosphinine 1-oxide; Sus scrofa [Li 2010]
- 0.0023 mM for 76-0079 (pH and temperature not specified in the publication); Mus musculus [Sakai 2014]
- 0.00472 mM for 2-(3,4-dihydroxyphenyl)-3,5,7-trihydroxy-4H-chromen-4-one (at pH 7.0 and 25°C); Sus scrofa [Wei 2014]
- 0.0048 mM for 7-chloro-1-ethoxy-3-(4-ethylphenyl)-4-iodo-1H-2,1-benzoxaphosphinine 1-oxide; Sus scrofa [Li 2010]
- 0.0051 mM for 2-[7-chloro-1-ethoxy-3-(4-ethylphenyl)-1-oxido-1H-2,1-benzoxaphosphinin-4-yl]-1-phenylethanone; Sus scrofa [Li 2010]
- 0.0064 mM for 4-bromo-7-chloro-1-ethoxy-3-(4-ethylphenyl)-1H-2,1-benzoxaphosphinine 1-oxide; Sus scrofa [Li 2010]
- 0.0085 mM for 7-chloro-1-ethoxy-3-(4-ethylphenyl)-4-(phenylethynyl)-1H-2,1-benzoxaphosphinine 1-oxide; Sus scrofa [Li 2010]
- 0.0089 mM for 4,7-dichloro-1-ethoxy-3-(4-ethylphenyl)-1H-2,1-benzoxaphosphinine 1-oxide; Sus scrofa [Li 2010]
- 0.0123 mM for 5,6,7-trihydroxy-2-phenyl-4H-chromen-4-one (at pH 7.0 and 25°C); Sus scrofa [Wei 2014]
- 0.0127 mM for 4-chloro-1-ethoxy-3-phenyl-1H-2,1-benzoxaphosphinine 1-oxide; Sus scrofa [Li 2010]
- 0.0141 mM for 4-bromo-3-phenyl-1H-2,1-benzoxaphosphinin-1-ol 1-oxide; Sus scrofa [Li 2010]
- 0.0146 mM for 4,7-dichloro-3-phenyl-1H-2,1-benzoxaphosphinin-1-ol 1-oxide; Sus scrofa [Li 2010]
- 0.0189 mM for 4-bromo-1-ethoxy-3-phenyl-1H-2,1-benzoxaphosphinine 1-oxide; Sus scrofa [Li 2010]
- 0.02 mM for 2-(3-bromophenyl)-6-chloro-4-phenylquinoline (IC50 above or equal 0.02 mM, at pH 7.0 and 25°C); Sus scrofa [Muscia 2014]
- 0.02 mM for 2-(4-hydroxyphenyl)-6-nitro-4-phenylquinoline (IC50 above or equal 0.02 mM, at pH 7.0 and 25°C); Sus scrofa [Muscia 2014]
- 0.02 mM for 2-(4-methylphenyl)-6-nitro-4-phenylquinoline (IC50 above or equal 0.02 mM, at pH 7.0 and 25°C); Sus scrofa [Muscia 2014]
- 0.02 mM for 6-chloro-2,4-diphenylquinoline (IC50 above or equal 0.02 mM, at pH 7.0 and 25°C); Sus scrofa [Muscia 2014]
- 0.02 mM for 6-chloro-2-(4-hydroxyphenyl)-4-phenylquinoline (IC50 above or equal 0.02 mM, at pH 7.0 and 25°C); Sus scrofa [Muscia 2014]
- 0.02 mM for 6-chloro-2-(4-methoxyphenyl)-4-phenylquinoline (IC50 above or equal 0.02 mM, at pH 7.0 and 25°C); Sus scrofa [Muscia 2014]
- 0.02 mM for 6-chloro-2-(4-methylphenyl)-4-phenylquinoline (IC50 above or equal 0.02 mM, at pH 7.0 and 25°C); Sus scrofa [Muscia 2014]
- 0.02 mM for 6-nitro-2,4-diphenylquinoline (IC50 above or equal 0.02 mM, at pH 7.0 and 25°C); Sus scrofa [Muscia 2014]
- 0.0209 mM for 5,7-dihydroxy-3-(4-hydroxyphenyl)-4H-chromen-4-one (at pH 7.0 and 25°C); Sus scrofa [Wei 2014]
- 0.0262 mM for 7-chloro-1-ethoxy-4-iodo-3-(4-methoxyphenyl)-1H-2,1-benzoxaphosphinine 1-oxide; Sus scrofa [Li 2010]
- 0.0281 mM for 2-(3,4-dihydroxyphenyl)-5,7-dihydroxy-4H-chromen-4-one (at pH 7.0 and 25°C); Sus scrofa [Wei 2014]
- 0.0303 mM for 1-ethoxy-4-iodo-3-phenyl-1H-2,1-benzoxaphosphinine 1-oxide; Sus scrofa [Li 2010]
- 0.0344 mM for 4-bromo-1-ethoxy-7-methoxy-3-phenyl-1H-2,1-benzoxaphosphinine 1-oxide; Sus scrofa [Li 2010]
- 0.0348 mM for 4,7-dichloro-1-ethoxy-3-phenyl-1H-2,1-benzoxaphosphinine 1-oxide; Sus scrofa [Li 2010]
- 0.0357 mM for 5,7-dihydroxy-2-(4-hydroxyphenyl)-4H-chromen-4-one (at pH 7.0 and 25°C); Sus scrofa [Wei 2014]
- 0.0387 mM for 7-chloro-3-phenyl-1H-2,1-benzoxaphosphinin-1-ol 1-oxide; Sus scrofa [Li 2010]
- 0.0403 mM for 7-chloro-1-ethoxy-3-(4-ethylphenyl)-1H-2,1-benzoxaphosphinine 1-oxide; Sus scrofa [Li 2010]
- 0.0431 mM for 3-butyl-7-chloro-1-ethoxy-1H-2,1-benzoxaphosphinine 1-oxide; Sus scrofa [Li 2010]
- 0.0479 mM for 4-bromo-7-chloro-1-ethoxy-3-(4-methoxyphenyl)-1H-2,1-benzoxaphosphinine 1-oxide; Sus scrofa [Li 2010]
- 0.0479 mM for 7-chloro-1-ethoxy-4-iodo-3-phenyl-1H-2,1-benzoxaphosphinine 1-oxide; Sus scrofa [Li 2010]
- 0.0512 mM for 4-bromo-7-chloro-1-ethoxy-3-phenyl-1H-2,1-benzoxaphosphinine 1-oxide; Sus scrofa [Li 2010]
- 0.0545 mM for 1-ethoxy-4-iodo-7-methoxy-3-phenyl-1H-2,1-benzoxaphosphinine 1-oxide; Sus scrofa [Li 2010]
- 0.0569 mM for 7-chloro-1-ethoxy-3-phenyl-1H-2,1-benzoxaphosphinine 1-oxide; Sus scrofa [Li 2010]
- 0.0574 mM for 4-bromo-7-methoxy-3-phenyl-1H-2,1-benzoxaphosphinin-1-ol 1-oxide; Sus scrofa [Li 2010]
- 0.0584 mM for 7-chloro-3-(4-ethylphenyl)-1H-2,1-benzoxaphosphinin-1-ol 1-oxide; Sus scrofa [Li 2010]
- 0.0626 mM for 3-butyl-1H-2,1-benzoxaphosphinin-1-ol 1-oxide; Sus scrofa [Li 2010]
- 0.0636 mM for 1-ethoxy-3-phenyl-1H-2,1-benzoxaphosphinine 1-oxide; Sus scrofa [Li 2010]
- 0.0774 mM for 1-ethoxy-7-methoxy-3-phenyl-1H-2,1-benzoxaphosphinine 1-oxide; Sus scrofa [Li 2010]
- 0.0794 mM for (1-ethoxy-7-methoxy-1-oxido-1H-2,1-benzoxaphosphinin-3-yl)methanol; Sus scrofa [Li 2010]
- 0.0896 mM for 4-chloro-1-ethoxy-7-methoxy-3-phenyl-1H-2,1-benzoxaphosphinine 1-oxide; Sus scrofa [Li 2010]
- 0.0963 mM for 3-phenyl-1H-2,1-benzoxaphosphinin-1-ol 1-oxide; Sus scrofa [Li 2010]
- 0.1 mM for 4,7-dichloro-3-cyclopropyl-1-ethoxy-1H-2,1-benzoxaphosphinine 1-oxide (value above); Sus scrofa [Li 2010]
- 0.1 mM for 7-chloro-1-ethoxy-3-(4-nitrophenyl)-1H-2,1-benzoxaphosphinine 1-oxide (value above); Sus scrofa [Li 2010]
- 0.1025 mM for 7-methoxy-3-phenyl-1H-2,1-benzoxaphosphinin-1-ol 1-oxide; Sus scrofa [Li 2010]
- 0.15 mM for 4-chloro-3-cyclopropyl-1-ethoxy-7-methoxy-1H-2,1-benzoxaphosphinine 1-oxide (value above); Sus scrofa [Li 2010]
- 0.17 mM for 5-hydroxy-4-oxo-2-phenyl-4H-1-benzopyran-7-yl phosphoric acid dimethyl ester (at pH 7.0 and 25°C); Sus scrofa [Wei 2014]
- 0.43 mM for 5-hydroxy-4-oxo-2-phenyl-4H-1-benzopyran-6,7-diyl phosphoric acid tetraethyl ester (at pH 7.0 and 25°C); Sus scrofa [Wei 2014]

KM:
- kinetics; Sus scrofa [Lin 2000]
- 0.002 mM for cholesteryl oleate (for neutral CEase); Oryctolagus cuniculus [Hajjar 1983]
- 0.005 mM for cholesteryl oleate (in presence of cofactors); Mus musculus [Tomita 1996]
- 0.0065 mM for (25R)-3beta-hydroxycholest-5-en-27-oate (pH 7.0); Bos taurus [Pietsch 2005]
- 0.008 mM for cholesteryl oleate (in presence of 40 mM sodium cholate); Homo sapiens [Winkler 1992]
- 0.011 mM for cholesteryl oleate (in cholesteryl oleate vesicles); Bos taurus [Tsujita 1993]
- 0.011 mM for cholesteryl oleate (non-parenchymal cells); Rattus sp. [van Berkel 1980]
- 0.011 mM for lipoyl 4-aminobenzoate (mutant cholesterol esterase); Rattus sp. [Hui 1993]
- 0.012 mM for cholesteryl oleate (in mixed emulsion of cholesteryl oleate, phosphatidylcholine and taurocholic acid); Bos taurus [Tsujita 1993]
- 0.0122 mM for p-nitrophenyl hexanoate (presence of 0.05 mM/l resveratrol, pH 7.4, 30°C); Homo sapiens [Sbarra 2005]
- 0.0142 mM for p-nitrophenyl hexanoate (pH 7.4, 30°C); Homo sapiens [Sbarra 2005]
- 0.015 mM for Triacetin (native cholesterol esterase); Rattus sp. [Hui 1993]
- 0.024 mM for lipoyl 4-aminobenzoate (native cholesterol esterase); Rattus sp. [Hui 1993]
- 0.029 mM for cholesteryl oleate (parenchymal cells); Rattus sp. [van Berkel 1980]
- 0.03 mM for 4-methylumbelliferyl oleate; Oryctolagus cuniculus [Imanaka 1984]
- 0.0384 mM for p-nitrophenyl hexanoate (presence of 0.1 mM/l red wine polyphenolic extracts, pH 7.4, 30°C); Homo sapiens [Sbarra 2005]
- 0.04 mM for cholesteryl oleate; Oryctolagus cuniculus [Imanaka 1984]
- 0.046 mM for p-nitrophenyl caproate (presence of 0.05 mM/l resveratrol, pH 7.4, 30°C); Rattus norvegicus [Sbarra 2005]
- 0.05 mM for triolein; Oryctolagus cuniculus [Imanaka 1984]
- 0.052 mM for p-nitrophenyl butyrate; Bos taurus [Stout 1985]
- 0.061 mM for 4-nitrophenyl butyrate (CRL3, pH 7.4, 25°C); Limtongozyma cylindracea [Stoddard Hatch 2002]
- 0.07 mM for 4-nitrophenyl butyrate (CRL3, pH 7.4, 25°C, in presence of taurocholate); Limtongozyma cylindracea [Stoddard Hatch 2002]
- 0.07 mM for diolein; Oryctolagus cuniculus [Imanaka 1984]
- 0.073 mM for p-nitrophenyl butyrate; Sus scrofa [Stout 1985]
- 0.074 mM for p-nitrophenyl caproate (pH 7.4, 30°C); Rattus norvegicus [Sbarra 2005]
- 0.09 mM for cholesteryl linoleate (pH 7.0, 37°C); Streptomyces sp. [Xiang 2006]
- 0.099 mM for cholesteryl oleate (in liquid crystals); Bos taurus [Tsujita 1993]
- 0.107 mM for cholesteryl oleate (at pH 4.4); Saccharomyces cerevisiae [Taketani 1981]
- 0.143 mM for cholesteryl oleate (at pH 6.6); Saccharomyces cerevisiae [Taketani 1981]
- 0.144 mM for p-nitrophenyl octanoate (mutant G505D/S506D, pH 7.4, 37°C); Rattus norvegicus [Milad-Kodsi 2005]
- 0.18 mM for cholesteryl linoleate (pH 7.0, 37°C); Streptomyces griseus [Xiang 2007]
- 0.2 mM for monoolein; Oryctolagus cuniculus [Imanaka 1984]
- 0.206 mM for 4-nitrophenyl butyrate (CRL1, pH 7.4, 25°C, in presence of taurocholate); Limtongozyma cylindracea [Stoddard Hatch 2002]
- 0.21 mM for cholesteryl linoleate (pH 7.0, 37°C); Streptomyces avermitilis [Xiang 2007]
- 0.219 mM for 4-nitrophenyl butyrate (CRL1, pH 7.4, 25°C); Limtongozyma cylindracea [Stoddard Hatch 2002]
- 0.27 mM for 4-nitrophenyl butyrate (pH 7.0, 37°C); Ophiostoma piceae [Calero-Rueda 2002]
- 0.31 mM for cholesteryl oleate; Rattus sp. [Tuhackovaá 1980]
- 0.316 mM for p-nitrophenyl octanoate (mutant S506D, pH 7.4, 37°C); Rattus norvegicus [Milad-Kodsi 2005]
- 0.33 mM for 4-nitrophenyl palmitate (pH 7.0, 37°C); Ophiostoma piceae [Calero-Rueda 2002]
- 0.34 mM for cholesteryl myristate (pH 7.0, 37°C); Streptomyces sp. [Xiang 2006]
- 0.35 mM for cholesteryl myristate (pH 7.0, 37°C); Streptomyces griseus [Xiang 2007]
- 0.37 mM for 4-nitrophenyl butyrate (pH 7.4, 25°C, in presence of taurocholate); Sus scrofa [Stoddard Hatch 2002]
- 0.49 mM for cholesteryl myristate (pH 7.0, 37°C); Streptomyces avermitilis [Xiang 2007]
- 0.53 mM for 4-nitrophenyl laurate (pH 7.0, 37°C); Streptomyces avermitilis [Xiang 2007]
- 0.536 mM for cholesteryl linoleate (at pH 7.0, 37°C); Acinetobacter sp. [Du 2010]
- 0.63 mM for 4-nitrophenyl laurate (pH 7.0, 37°C); Streptomyces griseus [Xiang 2007]
- 0.73 mM for 4-nitrophenyl butyrate (pH 7.4, 25°C); Sus scrofa [Stoddard Hatch 2002]
- 0.77 mM for 4-nitrophenyl myristate (pH 7.0, 37°C); Streptomyces griseus [Xiang 2007]
- 0.8 mM for 4-nitrophenyl myristate (pH 7.0, 37°C); Streptomyces avermitilis [Xiang 2007]
- 0.85 mM for 4-nitrophenyl palmitate (pH 7.0, 37°C); Streptomyces griseus [Xiang 2007]
- 0.87 mM for cholesteryl palmitate (pH 7.0, 37°C); Ophiostoma piceae [Calero-Rueda 2002]
- 0.98 mM for triolein (pH 7.0, 37°C); Ophiostoma piceae [Calero-Rueda 2002]
- 0.99 mM for cholesteryl linoleate (pH 7.0, 37°C); Ophiostoma piceae [Calero-Rueda 2002]
- 1 mM for 4-nitrophenyl palmitate (pH 7.0, 37°C); Streptomyces avermitilis [Xiang 2007]
- 1 mM for cholesteryl oleate (pH 7.0, 37°C); Ophiostoma piceae [Calero-Rueda 2002]
- 1.1 mM for cholesteryl stearate (pH 7.0, 37°C); Ophiostoma piceae [Calero-Rueda 2002]
- 1.1 mM for p-nitrophenyl myristate (pH 7.0, 37°C); Streptomyces sp. [Xiang 2006]
- 1.639 mM for p-nitrophenyl octanoate (mutant S506N, pH 7.4, 37°C); Rattus norvegicus [Milad-Kodsi 2005]
- 1.67 mM for cholesteryl stearate (pH 7.0, 37°C); Streptomyces griseus [Xiang 2007]
- 1.782 mM for p-nitrophenyl octanoate (mutant S506K, pH 7.4, 37°C); Rattus norvegicus [Milad-Kodsi 2005]
- 2.1 mM for p-nitrophenyl palmitate (pH 7.0, 37°C); Streptomyces sp. [Xiang 2006]
- 2.86 mM for cholesteryl palmitate (pH 7.0, 37°C); Streptomyces avermitilis [Xiang 2007]
- 3 mM for cholesteryl butyrate (pH 7.0, 37°C); Ophiostoma piceae [Calero-Rueda 2002]
- 4.3 mM for p-nitrophenyl laurate (pH 7.0, 37°C); Streptomyces sp. [Xiang 2006]
- 6.8 mM for cholesteryl palmitate (pH 7.0, 37°C); Streptomyces sp. [Xiang 2006]
- 7 mM for cholesteryl acetate (pH 7.0, 37°C); Streptomyces sp. [Xiang 2006]
- 7 mM for cholesteryl stearate (pH 7.0, 37°C); Streptomyces sp. [Xiang 2006]
- 9.9 mM for tributyrin (pH 7.0, 37°C); Ophiostoma piceae [Calero-Rueda 2002]

kcat:
- 0.35 s-1 for cholesteryl oleate; Sus scrofa [Momsen 1977]
- 1.07 s-1 for 4-nitrophenyl acetate; Sus scrofa [Momsen 1977]
- 1.4 s-1 for p-nitrophenyl laurate (pH 7.0, 37°C); Streptomyces sp. [Xiang 2006]
- 1.44 s-1 for 4-nitrophenyl palmitate (pH 7.0, 37°C); Streptomyces avermitilis [Xiang 2007]
- 1.73 s-1 for 4-nitrophenyl palmitate (pH 7.0, 37°C); Streptomyces griseus [Xiang 2007]
- 11.8 s-1 for 4-nitrophenyl butyrate (CRL3, pH 7.4, 25°C, in presence of taurocholate); Limtongozyma cylindracea [Stoddard Hatch 2002]
- 110 s-1 for cholesteryl acetate (pH 7.0, 37°C); Streptomyces sp. [Xiang 2006]
- 12.4 s-1 for cholesteryl myristate (pH 7.0, 37°C); Streptomyces avermitilis [Xiang 2007]
- 13.3 s-1 for cholesteryl myristate (pH 7.0, 37°C); Streptomyces griseus [Xiang 2007]
- 138 s-1 for cholesteryl oleate (pH 7.0, 37°C); Ophiostoma piceae [Calero-Rueda 2002]
- 15.7 s-1 for cholesteryl palmitate (pH 7.0, 37°C); Streptomyces avermitilis [Xiang 2007]
- 150 s-1 for cholesteryl linoleate (pH 7.0, 37°C); Ophiostoma piceae [Calero-Rueda 2002]
- 179 s-1 for tributyrin (pH 7.0, 37°C); Ophiostoma piceae [Calero-Rueda 2002]
- 2.52 s-1 for 4-nitrophenyl myristate (pH 7.0, 37°C); Streptomyces avermitilis [Xiang 2007]
- 2.56 s-1 for 4-nitrophenyl laurate (pH 7.0, 37°C); Streptomyces avermitilis [Xiang 2007]
- 2.9 s-1 for p-nitrophenyl palmitate (pH 7.0, 37°C); Streptomyces sp. [Xiang 2006]
- 23.3 s-1 for cholesteryl stearate (pH 7.0, 37°C); Streptomyces griseus [Xiang 2007]
- 23.5 s-1 for cholesteryl myristate (pH 7.0, 37°C); Streptomyces sp. [Xiang 2006]
- 24.7 s-1 for cholesteryl linoleate (pH 7.0, 37°C); Streptomyces avermitilis [Xiang 2007]
- 25.6 s-1 for cholesteryl linoleate (pH 7.0, 37°C); Streptomyces griseus [Xiang 2007]
- 290 s-1 for triolein (pH 7.0, 37°C); Ophiostoma piceae [Calero-Rueda 2002]
- 3.43 s-1 for 4-nitrophenyl laurate (pH 7.0, 37°C); Streptomyces griseus [Xiang 2007]
- 3.86 s-1 for 4-nitrophenyl myristate (pH 7.0, 37°C); Streptomyces griseus [Xiang 2007]
- 31.2 s-1 for cholesteryl linoleate (pH 7.0, 37°C); Streptomyces sp. [Xiang 2006]
- 4.5 s-1 for p-nitrophenyl myristate (pH 7.0, 37°C); Streptomyces sp. [Xiang 2006]
- 400 s-1 for 4-nitrophenyl butyrate (pH 7.4, 25°C, in presence of taurocholate); Sus scrofa [Stoddard Hatch 2002]
- 44 s-1 for 4-nitrophenyl butyrate (pH 7.0, 37°C); Ophiostoma piceae [Calero-Rueda 2002]
- 47 s-1 for cholesteryl butyrate (pH 7.0, 37°C); Ophiostoma piceae [Calero-Rueda 2002]
- 60000 s-1 for 4-nitrophenyl butyrate (CRL1, pH 7.4, 25°C, in presence of taurocholate); Limtongozyma cylindracea [Stoddard Hatch 2002]
- 63300 s-1 for 4-nitrophenyl butyrate (CRL1, pH 7.4, 25°C); Limtongozyma cylindracea [Stoddard Hatch 2002]
- 63330 s-1 for 4-nitrophenyl butyrate (CRL1, pH 7.4, 25°C); Limtongozyma cylindracea [Stoddard Hatch 2002]
- 650 s-1 for 4-nitrophenyl butyrate (pH 7.4, 25°C); Sus scrofa [Stoddard Hatch 2002]
- 67 s-1 for cholesteryl palmitate (pH 7.0, 37°C); Ophiostoma piceae [Calero-Rueda 2002]
- 7.5 s-1 for 4-nitrophenyl butyrate (CRL3, pH 7.4, 25°C); Limtongozyma cylindracea [Stoddard Hatch 2002]
- 70.8 s-1 for cholesteryl stearate (pH 7.0, 37°C); Streptomyces sp. [Xiang 2006]
- 71 s-1 for cholesteryl stearate (pH 7.0, 37°C); Ophiostoma piceae [Calero-Rueda 2002]
- 74 s-1 for 4-nitrophenyl palmitate (pH 7.0, 37°C); Ophiostoma piceae [Calero-Rueda 2002]
- 96.7 s-1 for cholesteryl palmitate (pH 7.0, 37°C); Streptomyces sp. [Xiang 2006]

Enzyme: EC 3.1.1.13: sterol esterase.

References:
[Imanaka 1984] Imanaka, T.; Amanuma-Muto, K.; Ohkuma, S.; Takano, T. Characterization of lysosomal acid lipase purified from rabbit liver (1984), J. Biochem., 96, 1089-1101.
[Tsujita 1993] Tsujita,T.; Okuda, H. Hydrolysis of cholesteryl oleate liquid crystals by hormon-sensitive lipase (1993), J. Biochem., 113, 264-269.
[Tomita 1996] Tomita, T.; Sawamura, F.; Uetsuka, R.; Chiba, T.; Miura, S.; Ikeda, M.; Tomita, I. Inhibition of cholesterylester accumulation by 17beta-estradiol in macrophages through activation of neutral cholesterol esterase (1996), Biochim. Biophys. Acta, 1300, 210-218.
[Winkler 1992] Winkler, K.E.; Harrison, E.H.; Marsh, J.B.; Glick, J.M. Characterization of a bile salt-dependent cholesteryl ester hydrolase activity secreted from HepG2 cells (1992), Biochim. Biophys. Acta, 1126, 151-158.
[Tuhackovaá 1980] Tuhackovaá, Z.; Kriz, O.; Hradec, J. Purification and some properties of a cholesterol esterase from rat liver (1980), Biochim. Biophys. Acta, 617, 439-445.
[Sando 1985] Sando, G.N.; Rosenbaum, L.M. Human lysosomal acid lipase/cholesteryl ester hydrolase. Purification and properties of the form secreted by fibroblasts in microcarrier culture (1985), J. Biol. Chem., 260, 15186-15193.
[Stout 1985] Stout, J.S.; Sutton, L.D.; Quinn, D.M. Acylenzyme mechanism and solvent isotope effects for cholesterol esterase-catalyzed hydrolysis of p-nitrophenyl butyrate (1985), Biochim. Biophys. Acta, 837, 6-12.
[Hajjar 1983] Hajjar, D.P.; Minick, C.R.; Fowler, S. Arterial neutral cholesteryl esterase. A hormone-sensitive enzyme distinct from lysosomal cholesteryl esterase (1983), J. Biol. Chem., 258, 192-198.
[Taketani 1981] Taketani, S.; Nishino, T.; Katsuki, H. Purification and properties of sterol-ester hydrolase from Saccharomyces cerevisiae (1981), J. Biochem., 89, 1667-1673.
[Momsen 1977] Momsen, W.E.; Brockman, H.L. Purification and characterization of cholesterol esterase from porcine pancreas (1977), Biochim. Biophys. Acta, 486, 103-113.
[van Berkel 1980] van Berkel, T.J.C.; Vaandrager H.; Kruijt, J.K.; Koster, J.F. Characteristics of acid lipase and acid cholesteryl esterase activity in parenchymal and non-parenchymal rat liver cells (1980), Biochim. Biophys. Acta, 617, 446-457.
[Hui 1993] Hui, D.Y.; Hayakawa, K.; Oizum, J. Lipoamidase activity in normal and mutagenized pancreatic cholesterol esterase (bile salt-stimulated lipase) (1993), Biochem. J., 291, 65-69.
[Stoddard Hatch 2002] Stoddard Hatch, M.; Brown, W.M.; Deck, J.A.; Hunsaker, L.A.; Deck, L.M.; Vander Jagt, D.L. Inhibition of yeast lipase (CRL1) and cholesterol esterase (CRL3) by 6-chloro-2-pyrones: comparison with porcine cholesterol esterase (2002), Biochim. Biophys. Acta, 1596, 381-391.
[Calero-Rueda 2002] Calero-Rueda, O.; Plou, F.J.; Ballesteros, A.; Martinez, A.T.; Martinez, M.J. Production, isolation and characterization of a sterol esterase from Ophiostoma piceae (2002), Biochim. Biophys. Acta, 1599, 28-35.
[Lin 2000] Lin, G.; Liao, W.C.; Chiou, S.Y. Quantitative structure-activity relationships for the pre-steady-state inhibition of cholesterol esterase by 4-nitrophenyl-N-substituted carbamates (2000), Bioorg. Med. Chem., 8, 2601-2607.
[Milad-Kodsi 2005] Milad-Kodsi, E.; Langston, T.B.; Gergis, M.R.; Grogan, W.M. Acidic residues emulate a phosphorylation switch to enhance the activity of rat hepatic neutral cytosolic cholesterol esterase (2005), Biochim. Biophys. Acta, 1734, 62-73.
[Sbarra 2005] Sbarra, V.; Ristorcelli, E.; Petit-Thevenin, J.L.; Teissedre, P.L.; Lombardo, D.; Verine, A. In vitro polyphenol effects on activity, expression and secretion of pancreatic bile salt-dependent lipase (2005), Biochim. Biophys. Acta, 1736, 67-76.
[Xiang 2006] Xiang, H.; Takaya, N.; Hoshino, T. Novel cholesterol esterase secreted by Streptomyces persists during aqueous long-term storage (2006), J. Biosci. Bioeng., 101, 19-25.
[Pietsch 2005] Pietsch, M.; Gutschow, M. Synthesis of tricyclic 1,3-oxazin-4-ones and kinetic analysis of cholesterol esterase and acetylcholinesterase inhibition (2005), J. Med. Chem., 48, 8270-8288.
[Xiang 2007] Xiang, H.; Masuo, S.; Hoshino, T.; Takaya, N. Novel family of cholesterol esterases produced by actinomycetes bacteria (2007), Biochim. Biophys. Acta, 1774, 112-120.
[Heynekamp 2008] Heynekamp, J.J.; Hunsaker, L.A.; Vander Jagt, T.A.; Royer, R.E.; Deck, L.M.; Vander Jagt, D.L. Isocoumarin-based inhibitors of pancreatic cholesterol esterase (2008), Bioorg. Med. Chem., 16, 5285-5294.
[Li 2010] Li, B.; Zhou, B.; Lu, H.; Ma, L.; Peng, A.Y. Phosphaisocoumarins as a new class of potent inhibitors for pancreatic cholesterol esterase (2010), Eur. J. Med. Chem., 45, 1955-1963.
[Du 2010] Du, L.; Huo, Y.; Ge, F.; Yu, J.; Li, W.; Cheng, G.; Yong, B.; Zeng, L.; Huang, M. Purification and characterization of novel extracellular cholesterol esterase from Acinetobacter sp. (2010), J. Basic Microbiol., 50 Suppl 1, S30-S36.
[Muscia 2014] Muscia, G.C.; Hautmann, S.; Buldain, G.Y.; Asis, S.E.; Guetschow, M. Synthesis and evaluation of 2-(1H-indol-3-yl)-4-phenylquinolines as inhibitors of cholesterol esterase (2014), Bioorg. Med. Chem. Lett., 24, 1545-1549.
[Wei 2014] Wei, Y.; Peng, A.Y.; Wang, B.; Ma, L.; Peng, G.; Du, Y.; Tang, J. Synthesis and biological evaluation of phosphorylated flavonoids as potent and selective inhibitors of cholesterol esterase (2014), Eur. J. Med. Chem., 74, 751-758.
[Sakai 2014] Sakai, K.; Igarashi, M.; Yamamuro, D.; Ohshiro, T.; Nagashima, S.; Takahashi, M.; Enkhtuvshin, B.; Sekiya, M.; Okazak, H.; Osuga, J.I.; Ishibashi, S. Critical role of neutral cholesteryl ester hydrolase 1 in cholesteryl ester hydrolysis in murine macrophages (2014), J. Lipid Res., 55, 2033-2040.
[Singh 2017] Singh, H.; Singh, J.V.; Gupta, M.K.; Singh, P.; Sharma, S.; Nepali, K.; Bedi, P.M.S. Benzoflavones as cholesterol esterase inhibitors Synthesis, biological evaluation and docking studies (2017), Bioorg. Med. Chem. Lett., 27, 850-854 .
[Singh 2018] Singh, J.V.; Kaur, A.; Bhagat, K.; Gupta, M.K.; Singh, M.; Singh, H.; Bedi, P.M.S. 5,6-Benzoflavones as cholesterol esterase inhibitors synthesis, biological evaluation and docking studies (2018), MedChemComm, 9, 490-502 .